Candidate Homo sapiens genes, from OCR of the figure and alias matching: PTEN, NF1, MTOR

Caption: PI3K/AKT and RAS/RAF signaling pathways with main genes involved.Following binding of a growth factor to the corresponding receptor, for example,receptor tyrosine kinase (RTK), insulin growth factor 1 receptor (IGF-1R), both signal pathways are activated. There is also interaction (crosstalk) between several subsequently activated genes.The PI3K/AKT signaling pathway (left) results in increased cell division and angiogenesis. The PIK3CA gene encodes for a catalytic subunit (p110α) of phosphatidylinositol-3-kinase (PI3K). PIK3CA mutations (usually present in mosaic form) cause PIK3CA-related overgrowth spectrum (PROS). This includes megalencephaly capillary malformation (MCAP), hemimegalencephaly, fibroadipose overgrowth (FAO), and congenital lipomatous overgrowth, vascular malformations, epidermal nevi, and skeletal anomalies (CLOVES). The proteinkinase AKT activates mammalian target of rapamycin (mTOR), leading to increased cell division and tissue growth. Mosaic mutations in the AKT1 gene are the cause of Proteus syndrome, while MTOR mutations are responsible for Smith–Kingsmore syndrome, as well as hemimegalencephaly and focal cortical dysplasia. Mutations in the above-mentioned genes are gain-of-function mutations. Antagonists of growth activation via the PI3K/AKT signaling cascade include PTEN (Cowden syndrome, macrocephaly/autism syndrome, Bannayan–Riley–Ruvalcaba syndrome), and tuberous sclerosis (TSC1/2); the loss of which also results in overgrowth due to loss-of-function mutations. These mutations are usually not present in mosaic form, but are instead constitutional mutations.The RAS/RAF signaling pathway (right) regulates the cell cycle, cell differentiation, and apoptosis. Mutations in the involved genes result in what are referred to as RASopathies (Noonan syndrome: PTPN11, SOS1, RAF1, KRAS, NRAS, SHOC2, CBL genes; Costello syndrome: HRAS gene; cardiofaciocutaneous (CFC) syndrome: BRAF, MAP2K1/2). Gain-of-function mutations are found in the above-mentioned genes. Neurofibromatosis type 1 (NF1) is a negative regulator of the RAS/RAF signaling pathway. As in syndromes associated with the PI3K/AKT signaling pathway, the phenotypic overlap is great (, ).
Paper: Disorders Caused by Genetic Mosaicism. Ute Moog, et al. Dtsch Arztebl Int. 2020 Feb;117(8):119-125. PMC7081367, F3
Pathway figure: Disorders Caused by Genetic Mosaicism
